# DnaJ homolog subfamily B member 6
KEGG ortholog K09512
Symbol: DNAJB6

Diseases:
- Limb-girdle muscular dystrophy (H00593)

Functional classification:
- KEGG Orthology (KO) > Brite Hierarchies > Protein families: genetic information processing > Chaperones and folding catalysts
- Chaperones and folding catalysts > Heat shock proteins > HSP40 / DNAJ

Genes in model organisms:
- Homo sapiens (human): DNAJB6
- Mus musculus (house mouse): Dnajb6
- Drosophila melanogaster (fruit fly): mrj
- Caenorhabditis elegans (nematode): dnj-24
- Rattus norvegicus (rat): Dnajb6
- Danio rerio (zebrafish): dnajb6b, dnajb6a

References:
- Chuang JZ et al. Characterization of a brain-enriched chaperone, MRJ, that inhibits Huntingtin aggregation and toxicity independently. J Biol Chem 277:19831-8 (2002) doi:10.1074/jbc.M109613200
